R11F4.1, Protein R11F4.1 (Caenorhabditis elegans)
=================================================

Lipid-related gene in the LIPID MAPS Proteome Database (LMP007820). Gene ID 173747. UniProt Q21944.

Synonyms: CELE_R11F4.1
EC Number: 2.7.1.30
Catalytic Activity: ATP + glycerol = ADP + sn-glycerol 3- phosphate.
Pathway: Polyol metabolism; glycerol degradation via glycerol kinase pathway; sn-glycerol 3-phosphate from glycerol: step 1/1.
Similarity: Belongs to the FGGY kinase family. {ECO:0000305}.
KEGG pathways: Glycerolipid metabolism
GO function: ATP binding (IEA); glycerol kinase activity (IEA)
GO process: glycerol-3-phosphate metabolic process (IEA); glycerol catabolic process (IEA)
Domains: Carbohydrate kinase, FGGY, C-terminal; Carbohydrate kinase, FGGY, N-terminal; Carbohydrate kinase, FGGY, conserved site; Glycerol kinase